Kinetic measurements of one enzymatic reaction
Homo sapiens: tryptophan 2,3-dioxygenase (EC 1.13.11.11), TDO2 (P48775). Source: Reassessment of the reaction mechanism in the heme dioxygenases (PMID 19275153).
  - forward direction; cofactor Heme
  values for mutant TDO H76S, C-terminal His6-tag, pH 8.0, 25.0 °C: Km(L-1-Methyltryptophan) 0.0023 M, kcat(L-1-Methyltryptophan) 0.023 s^-1
Homo sapiens: indoleamine 2,3-dioxygenase (EC 1.13.11.52), IDO1 (P14902). Source: Reassessment of the reaction mechanism in the heme dioxygenases (PMID 19275153).
  - forward direction; cofactor Heme; rate law Michaelis-Menten; recombinant; pH 8, 25 °C; Km(L-1-Methyltryptophan) 0.00015 ± 1.1e-05 M, kcat 0.027 ± 0.001 s^-1, concentration(L-1-Methyltryptophan) 5e-05 to 0.0006 M, concentration(unknown compound) 1e-06 to 5e-06 M
  - forward direction; cofactor Heme
Homo sapiens: indoleamine 2,3-dioxygenase (EC 1.13.11.52), IDO1 (P14902). Source: Inhibitory substrate binding site of human indoleamine 2,3-dioxygenase (PMID 19737010).
  - forward direction; cofactor Heme; rate law Allosteric feedback inhibition; recombinant; pH 7.4, 25 °C; concentration(unknown compound) 1.6e-07 M, Ki(L-1-Methyltryptophan) 0.005 ± 0.0008 M, kcat 0.064 ± 0.003 s^-1, Km(L-1-Methyltryptophan) 6.2e-05 ± 9e-06 M, concentration(L-1-Methyltryptophan) 0 to 0.006 M
Homo sapiens: indoleamine 2,3-dioxygenase (EC 1.13.11.52), IDO1 (P14902). Source: Human indoleamine 2,3-dioxygenase-2 has substrate specificity and inhibition characteristics distinct from those of indoleamine 2,3-dioxygenase-1 (PMID 24875753).
  - forward direction; tissue liver; cofactor Heme; rate law Michaelis-Menten; recombinant; pH 6.5, 25 °C; kcat 0.062 ± 0.001 s^-1, concentration(unknown compound) 4e-07 to 3.4e-06 M, Km(L-1-Methyltryptophan) 7e-05 ± 1e-06 M
Homo sapiens: indoleamine 2,3-dioxygenase (EC 1.13.11.52), IDO2 (Q6ZQW0). Source: Human indoleamine 2,3-dioxygenase-2 has substrate specificity and inhibition characteristics distinct from those of indoleamine 2,3-dioxygenase-1 (PMID 24875753).
  - forward direction; tissue liver; cofactor Heme; rate law Michaelis-Menten; recombinant; pH 7.5, 25 °C; kcat/Km(L-1-Methyltryptophan) 16 M^-1 s^-1, kcat 0.011 ± 0.006 s^-1, Km(L-1-Methyltryptophan) 0.000696 ± 4.1e-05 M, concentration(L-1-Methyltryptophan) 0.0004 to 0.0065 M, concentration(unknown compound) 4e-07 to 2e-06 M
Xanthomonas campestris: tryptophan 2,3-dioxygenase (EC 1.13.11.11), kynA (Q8PDA8). Source: Reassessment of the reaction mechanism in the heme dioxygenases (PMID 19275153).
  - forward direction; cofactor Heme
  values for mutant TDO H55A, C-terminal His6-tag, pH 7.5, 25.0 °C: Km(L-1-Methyltryptophan) 5.9e-05 M, kcat(L-1-Methyltryptophan) 0.048 s^-1
  values for mutant TDO H55S, C-terminal His6-tag, pH 7.5, 25.0 °C: Km(L-1-Methyltryptophan) 7e-05 M, kcat(L-1-Methyltryptophan) 0.052 s^-1

Reaction: O2 + L-1-Methyltryptophan <-> N-Formyl-methyl-L-kynurenine (SABIO-RK)